MNXR118454: reaction in the MetaNetX namespace

Reaction: isorhamnetin 3-O-(6"-O-4-coumaroyl)-glucoside (MNXM114520) + (E)-4-coumaroyl-CoA (MNXM1363816) = isorhamnetin 3-O-(3",6"-O-di-4-coumaroyl)-glucoside (MNXM114684) + CoA (MNXM727276)
Mass and charge balanced.
Compounds:
- isorhamnetin 3-O-(6"-O-4-coumaroyl)-glucoside (MNXM114520; metacycM:CPD-14980), C31H28O14, charge 0, SMILES COC1=CC(C2=C(O[C@@H]3O[C@H](COC(=O)/C=C/C4=CC=C(O)C=C4)[C@@H](O)[C@H](O)[C@H]3O)C(=O)C3=C(O)C=C(O)C=C3O2)=CC=C1O
- (E)-4-coumaroyl-CoA (MNXM1363816; chebi:85008), C30H38N7O18P3S, charge -4, SMILES CC(C)(COP(=O)([O-])OP(=O)([O-])OC[C@H]1O[C@@H](N2C=NC3=C2N=CN=C3N)[C@H](O)[C@@H]1OP(=O)([O-])[O-])[C@@H](O)C(=O)NCCC(=O)NCCSC(=O)/C=C/C1=CC=C(O)C=C1
- isorhamnetin 3-O-(3",6"-O-di-4-coumaroyl)-glucoside (MNXM114684; metacycM:CPD-14987), C40H34O16, charge 0, SMILES COC1=CC(C2=C(O[C@@H]3O[C@H](COC(=O)/C=C/C4=CC=C(O)C=C4)[C@@H](O)[C@H](OC(=O)/C=C/C4=CC=C(O)C=C4)[C@H]3O)C(=O)C3=C(O)C=C(O)C=C3O2)=CC=C1O
- CoA (MNXM727276; chebi:57287), C21H32N7O16P3S, charge -4, SMILES CC(C)(COP(=O)([O-])OP(=O)([O-])OC[C@H]1O[C@@H](N2C=NC3=C2N=CN=C3N)[C@H](O)[C@@H]1OP(=O)([O-])[O-])[C@@H](O)C(=O)NCCC(=O)NCCS
EC numbers: 2.3.1

The same reaction in each source database:
- MetaCyc RXN-13981: CPD-14980 + (E)-4-coumaroyl-CoA => CPD-14987 + coenzyme A
- ModelSEED rxn46542: 4-Coumaroyl-CoA + cpd34883 = CoA + cpd32752
